Capsule polysaccharide biosynthesis in Campylobacter jejuni subsp. jejuni serotype O:2 (strain ATCC 700819 / NCTC 11168)

Class: Capsule biogenesis

Member: Cytidine diphosphoramidate kinase, gene Cj1415c, UniProt Q0P8J9, EC 2.7.1.224
  cytidine 5'-diphosphoramidate + ATP = cytidine 3'-phospho-5'-diphosphoramidate + ADP + H(+) [RHEA:57316] PMID:29578334
  Evidence for the pathway: experimental (PMID:17675288)
Member: CTP:phosphoglutamine cytidylyltransferase, gene Cj1416c, UniProt Q0P8J8, EC 2.7.7.103
  N(5)-phospho-L-glutamine + CTP + H(+) = N(5)-(cytidine 5'-diphosphoramidyl)-L-glutamine + diphosphate [RHEA:57308] PMID:29023101, PMID:30929435
  Function: Involved in the biosynthesis of the O-methyl phosphoramidate (MeOPN) group found on the capsular polysaccharide (CPS) of C.jejuni (PubMed:17675288). Catalyzes the formation of CDP-L-glutamine from CTP and L-glutamine phosphate (PubMed:29023101, PubMed:30929435). In the presence of MnCTP, catalyzes the displacement of pyrophosphate from CTP using phosphoramidate, methyl phosphate, methyl phosphonate, phosphate, arsenate, ethanolamine phosphate, (R/S)-glycerol-1-phosphate, glycerol-2-phosphate, serinol phosphate, L-serine phosphate and 3-phospho-D-glycerate as substrate in addition to L-glutamine phosphate (PubMed:30929435).
  Evidence for the pathway: experimental (PMID:17675288)
Member: Gamma-glutamyl-CDP-amidate hydrolase, gene Cj1417c, UniProt Q0P8J7, EC 3.5.1.129
  N(5)-(cytidine 5'-diphosphoramidyl)-L-glutamine + H2O = cytidine 5'-diphosphoramidate + L-glutamate + H(+) [RHEA:57312] PMID:29023101
  Function: Involved in the biosynthesis of the O-methyl phosphoramidate (MeOPN) group found on the capsular polysaccharide (CPS) of C.jejuni (PubMed:17675288). Catalyzes the hydrolysis of CDP-L-glutamine to L-glutamate and cytidine diphosphoramidate (PubMed:29023101).
  Evidence for the pathway: experimental (PMID:17675288)
Member: L-glutamine kinase, gene Cj1418c, UniProt Q0P8J6, EC 2.7.3.13
  L-glutamine + ATP + H2O = N(5)-phospho-L-glutamine + AMP + phosphate + 2 H(+) [RHEA:55580] PMID:28650156, PMID:30142271
  Function: Involved in the biosynthesis of the O-methyl phosphoramidate (MeOPN) group found on the capsular polysaccharide (CPS) of C.jejuni (PubMed:17675288). Catalyzes the ATP-dependent phosphorylation of the amide nitrogen of L-glutamine to form L-glutamine phosphate, the first committed step in MeOPN biosynthesis (PubMed:28650156, PubMed:30142271). Also catalyzes the phosphorylation of D-glutamine, gamma-L-glutamyl hydroxamate, gamma-L-glutamyl-hydrazide and beta-L-aspartyl hydroxamate (PubMed:30142271). Does not phosphorylate L-glutamate or L-asparagine (PubMed:28650156, PubMed:30142271). Does not act on L-glutamine derivatives with removed alpha-amino or alpha-carboxy groups (PubMed:30142271).
  Evidence for the pathway: experimental (PMID:17675288)
Member: GDP-D-glycero-alpha-D-manno-heptose dehydrogenase, gene Cj1427c, UniProt Q0P8I7, EC 1.1.98.-
  GDP-D-glycero-alpha-D-manno-heptose + 2-oxoglutarate = GDP-D-glycero-4-keto-alpha-D-lyxo-heptose + (S)-2-hydroxyglutarate [RHEA:70211] PMID:32168448
  Cofactors: NAD(+)
  Function: NAD-dependent dehydrogenase involved in the biosynthesis of heptose moieties with a hydroxyl group at C6 found on the capsular polysaccharide (CPS) of C.jejuni. Catalyzes the initial oxidation of C4 of the GDP-D-glycero-alpha-D-manno-heptose to form GDP-D-glycero-4-keto-alpha-D-lyxo-heptose in the presence of alpha-ketoglutarate required to recycle the NADH nucleotide.
  Evidence for the pathway: experimental (PMID:32168448)
Member: L-serine phosphate decarboxylase Cj1436c, gene Cj1436c, UniProt Q0P8H8, EC 4.1.1.-
  O-phospho-L-serine + H(+) = phosphoethanolamine + CO2 [RHEA:69548] PMID:34505775
  Cofactors: pyridoxal 5'-phosphate
  Function: Pyridoxal phosphate (PLP)-dependent decarboxylase involved in the biosynthesis of amidated D-glucuronic acid structures found on the capsular polysaccharide (CPS) of C.jejuni. Catalyzes the decarboxylation of L-serine phosphate to ethanolamine phosphate. Less active with L-threonine phosphate. No activity with L-serine, L-threonine, L-aspartate or L-glutamate.
  Evidence for the pathway: curator inference (PMID:34505775)
Member: Dihydroxyacetone phosphate transaminase Cj1437c, gene Cj1437c, UniProt Q0P8H7, EC 2.6.1.-
  dihydroxyacetone phosphate + L-glutamate = (S)-serinol phosphate + 2-oxoglutarate [RHEA:69552] PMID:34505775
  Cofactors: pyridoxal 5'-phosphate
  Evidence for the pathway: curator inference (PMID:34505775)
Member: Phosphoheptose isomerase 2, gene gmhA2 (Cj1424c), UniProt Q9PMN3, EC 5.3.1.28
  2 D-sedoheptulose 7-phosphate = D-glycero-alpha-D-manno-heptose 7-phosphate + D-glycero-beta-D-manno-heptose 7-phosphate [RHEA:27489] PMID:31449400
  Cofactors: Zn(2+)
  Location: Cytoplasm
  Function: Catalyzes the isomerization of sedoheptulose 7-phosphate in D-glycero-D-manno-heptose 7-phosphate. No activity with L-galacto-heptulose, L-galacto-heptulose 7-phosphate or D-manno-heptulose.
  Evidence for the pathway: curator inference (PMID:31449400)
Member: D-glycero-alpha-D-manno-heptose-1,7-bisphosphate 7-phosphatase, gene gmhB (Cj1152c), UniProt Q6TG07, EC 3.1.3.83
  D-glycero-alpha-D-manno-heptose 1,7-bisphosphate + H2O = D-glycero-alpha-D-manno-heptose 1-phosphate + phosphate [RHEA:28522] PMID:31449400
  Cofactors: Mg(2+), Zn(2+)
  Location: Cytoplasm
  Evidence for the pathway: curator inference (PMID:31449400)
Member: D-glycero-alpha-D-manno-heptose 7-phosphate kinase, gene hddA (Cj1425c), UniProt Q0P8I9, EC 2.7.1.168
  D-glycero-alpha-D-manno-heptose 7-phosphate + ATP = D-glycero-alpha-D-manno-heptose 1,7-bisphosphate + ADP + H(+) [RHEA:27570] PMID:31449400
  Evidence for the pathway: curator inference (PMID:31449400)
Member: D-glycero-alpha-D-manno-heptose 1-phosphate guanylyltransferase, gene hddC (Cj1423c), UniProt Q0P8J1, EC 2.7.7.71
  D-glycero-alpha-D-manno-heptose 1-phosphate + GTP + H(+) = GDP-D-glycero-alpha-D-manno-heptose + diphosphate [RHEA:27461] PMID:31449400
  Evidence for the pathway: curator inference (PMID:31449400)
Member: UDP-glucose 6-dehydrogenase, gene kfiD (Cj1441c), UniProt Q0P8H3, EC 1.1.1.22
  UDP-alpha-D-glucose + 2 NAD(+) + H2O = UDP-alpha-D-glucuronate + 2 NADH + 3 H(+) [RHEA:23596] PMID:33621065
  Evidence for the pathway: curator inference (PMID:33621065)
